Left side:
- (2E)-geranyl phosphate [geranyl phosphate(2−)]: CHEBI:88107; formula C10H17O4P, charge -2; SMILES CC(C)=CCC/C(C)=C/COP(=O)([O-])[O-]
- H2O [water]: CHEBI:15377; formula H2O, charge 0; SMILES O
Right side:
- (2E)-geraniol [geraniol]: CHEBI:17447; formula C10H18O, charge 0; SMILES CC(C)=CCC/C(C)=C/CO
- phosphate [hydrogenphosphate]: CHEBI:43474; formula HO4P, charge -2; SMILES O=P([O-])([O-])O
Reaction SMILES (left to right): CC(C)=CCC/C(C)=C/COP(=O)([O-])[O-].[H]O[H]>>CC(C)=CCC/C(C)=C/CO.O=P([O-])([O-])O
Status: approved, chemically balanced.

Enzymes curated in Swiss-Prot (5 proteins, 5 organisms):
- Bos taurus (Bovine): PLPP6, Polyisoprenoid diphosphate/phosphate phosphohydrolase PLPP6 (Q58DI5; physiological direction left-to-right; by similarity)
- Danio rerio (Zebrafish) (Brachydanio rerio): plpp6, Polyisoprenoid diphosphate/phosphate phosphohydrolase PLPP6 (Q5TZ07; physiological direction left-to-right; by similarity)
- Homo sapiens (Human): PLPP6, Polyisoprenoid diphosphate/phosphate phosphohydrolase PLPP6 (Q8IY26; physiological direction left-to-right; curator inference; PMID:20110354)
- Mus musculus (Mouse): Plpp6, Polyisoprenoid diphosphate/phosphate phosphohydrolase PLPP6 (Q9D4F2; physiological direction left-to-right; by similarity)
- Rattus norvegicus (Rat): Plpp6, Polyisoprenoid diphosphate/phosphate phosphohydrolase PLPP6 (Q66H88; physiological direction left-to-right; by similarity)

Literature: PMID:20110354

These participants make up RHEA:68020: (2E)-geranyl phosphate + H2O = (2E)-geraniol + phosphate
Cross-references: MetaCyc RXN-17102; KEGG R11552
